Reactions and enzymes of one metabolic pathway
1. 2 acetyl-CoA = CoA + acetoacetyl-CoA
   enzyme: acetyl-CoA C-myristoyltransferase (EC 2.3.1.155) [Homo sapiens SCP2, ACAA1; Mus musculus Scp2, Acaa1a, Acaa1b]; acetyl-CoA C-acyltransferase (EC 2.3.1.16) [Homo sapiens HADHB, SCP2, ACAA1, ACAA2; Mus musculus Hadhb, Scp2, Acaa1a, Acaa1b, Acaa2; Saccharomyces cerevisiae S288C POT1; Escherichia coli K-12 fadA, fadI; Arabidopsis thaliana KAT1, PED1, KAT5; Bacillus subtilis subsp. subtilis str. 168 fadA]; [acyl-carrier-protein] S-acetyltransferase (EC 2.3.1.38) [Homo sapiens FASN; Mus musculus Fasn; Saccharomyces cerevisiae S288C FAS1]; acetyl-CoA C-acetyltransferase (EC 2.3.1.9) [Homo sapiens ACAT2, ACAA1, ACAT1, ACAA2; Mus musculus Acat2, Acaa1a, Acaa1b, Acat1, Acaa2; Saccharomyces cerevisiae S288C ERG10; Escherichia coli K-12 atoB, yqeF; Arabidopsis thaliana ACCT1, ACCT2; Bacillus subtilis subsp. subtilis str. 168 mmgA]; hydroxymethylglutaryl-CoA reductase (NADPH) (EC 1.1.1.34) [Homo sapiens HMGCR; Mus musculus Hmgcr; Saccharomyces cerevisiae S288C HMG1, HMG2; Arabidopsis thaliana HMG1, HMG2]
   note: natural substrates
   ids: KEGG R00238; MetaCyc ACETYL-COA-ACETYLTRANSFER-RXN; SABIO-RK 531; BRENDA BR44092
2. (3R)-3-hydroxybutanoyl-CoA + poly-[(R)-3-hydroxybutanoate] = poly-[(R)-3-hydroxybutanoate] + coenzyme A
   enzyme: poly[(R)-3-hydroxyalkanoate] polymerase (EC 2.3.1.304)
   note: natural substrates, generic, polymer
   ids: MetaCyc RXN1-42
3. acetoacetyl-CoA + NADPH + H+ = (3R)-3-hydroxybutyryl-CoA + NADP+
   enzyme: 3-oxoacyl-[acyl-carrier-protein] reductase (EC 1.1.1.100) [Homo sapiens CBR4, FASN; Mus musculus Cbr4, Fasn; Saccharomyces cerevisiae S288C OAR1, FAS2; Escherichia coli K-12 fabG; Arabidopsis thaliana At1g24360; Bacillus subtilis subsp. subtilis str. 168 fabG]; 3-hydroxybutyryl-CoA dehydrogenase (EC 1.1.1.157) [Bacillus subtilis subsp. subtilis str. 168 mmgB]; acetoacetyl-CoA reductase (EC 1.1.1.36)
   note: natural substrates
   ids: KEGG R01977,R05576; MetaCyc RXN-5901; SABIO-RK 5178; BRENDA BS188074,BS383049
Gene names in square brackets are Swiss-Prot proteins with that EC number.

Pathway: polyhydroxybutanoate biosynthesis (MetaCyc pathway; reactions matched in BKMS-react)